ZNF439 (zinc finger protein 439)
Signalling relations curated in SPIKE. Organism: Homo sapiens.

- Interacts with: MDFI (IP) [PMID 16189514, 16713569]; KRTAP4-12 (IP) [PMID 16189514, 16713569]